MNXR117113: chloro-purine nucleoside phosphorylase

Reaction: 5-chloro-5-deoxyribose 1-phosphate (MNXM10295) + adenine (MNXM168) = 5'-chloro-5'-deoxyadenosine (MNXM4378) + phosphate (MNXM9)
Mass and charge balanced.
Compounds:
- 5-chloro-5-deoxyribose 1-phosphate (MNXM10295; metacycM:CPD-12677), C5H8ClO7P, charge -2, SMILES O=P([O-])([O-])O[C@@H]1O[C@H](CCl)[C@@H](O)[C@H]1O
- adenine (MNXM168; chebi:16708), C5H5N5, charge 0, SMILES NC1=C2N=CNC2=NC=N1
- 5'-chloro-5'-deoxyadenosine (MNXM4378; chebi:47133), C10H12ClN5O3, charge 0, SMILES NC1=NC=NC2=C1N=CN2[C@@H]1O[C@H](CCl)[C@@H](O)[C@H]1O
- phosphate (MNXM9; chebi:43474), HO4P, charge -2, SMILES [H]OP(=O)([O-])[O-]
EC numbers: 2.4.2.1 (purine-nucleoside phosphorylase); 2.4.2.28 (S-methyl-5'-thioadenosine phosphorylase)

The same reaction in each source database:
- MetaCyc RXN-11715: 5'-chloro-5'-deoxyadenosine + phosphate <=> adenine + 5-chloro-5-deoxyribose 1-phosphate
- SABIO-RK 12997: Phosphate + 5'-Chloro-5'-deoxyadenosine = Adenine + 5'-Chloro-5'-deoxyribose 1-phosphate
- ModelSEED rxn22072 (chloro-purine nucleoside phosphorylase; RXN-11715.c): Phosphate + 5-Deoxy-5-chloroadenosine = Adenine + 5'-CIRP
